Pathway: IMP biosynthesis via de novo pathway
Organism: Ligilactobacillus salivarius (strain UCC118) (Lactobacillus salivarius)

Class: Purine metabolism

Sub-pathway: 5-amino-1-(5-phospho-D-ribosyl)imidazole from N(2)-formyl-N(1)-(5-phospho-D-ribosyl)glycinamide
Step 1 of 2: Phosphoribosylformylglycinamidine synthase subunit PurL, gene purL (LSL_0666), UniProt Q1WU59, EC 6.3.5.3
  N(2)-formyl-N(1)-(5-phospho-beta-D-ribosyl)glycinamide + L-glutamine + ATP + H2O = 2-formamido-N(1)-(5-O-phospho-beta-D-ribosyl)acetamidine + L-glutamate + ADP + phosphate + H(+) [RHEA:17129]
  Location: Cytoplasm
  Function: Part of the phosphoribosylformylglycinamidine synthase complex involved in the purines biosynthetic pathway. Catalyzes the ATP-dependent conversion of formylglycinamide ribonucleotide (FGAR) and glutamine to yield formylglycinamidine ribonucleotide (FGAM) and glutamate. The FGAM synthase complex is composed of three subunits. PurQ produces an ammonia molecule by converting glutamine to glutamate. PurL transfers the ammonia molecule to FGAR to form FGAM in an ATP-dependent manner. PurS interacts with PurQ and PurL and is thought to assist in the transfer of the ammonia molecule from PurQ to PurL.
  Evidence for the pathway: by sequence model
Step 1 of 2: Phosphoribosylformylglycinamidine synthase subunit PurQ, gene purQ (LSL_0665), UniProt Q1WU60, EC 6.3.5.3, 3.5.1.2
  N(2)-formyl-N(1)-(5-phospho-beta-D-ribosyl)glycinamide + L-glutamine + ATP + H2O = 2-formamido-N(1)-(5-O-phospho-beta-D-ribosyl)acetamidine + L-glutamate + ADP + phosphate + H(+) [RHEA:17129]
  L-glutamine + H2O = L-glutamate + NH4(+) [RHEA:15889]
  Location: Cytoplasm
  Function: Part of the phosphoribosylformylglycinamidine synthase complex involved in the purines biosynthetic pathway. Catalyzes the ATP-dependent conversion of formylglycinamide ribonucleotide (FGAR) and glutamine to yield formylglycinamidine ribonucleotide (FGAM) and glutamate. The FGAM synthase complex is composed of three subunits. PurQ produces an ammonia molecule by converting glutamine to glutamate. PurL transfers the ammonia molecule to FGAR to form FGAM in an ATP-dependent manner. PurS interacts with PurQ and PurL and is thought to assist in the transfer of the ammonia molecule from PurQ to PurL.
  Evidence for the pathway: by sequence model
Step 2 of 2: Phosphoribosylformylglycinamidine cyclo-ligase, gene purM (LSL_0668), UniProt Q1WU57, EC 6.3.3.1
  2-formamido-N(1)-(5-O-phospho-beta-D-ribosyl)acetamidine + ATP = 5-amino-1-(5-phospho-beta-D-ribosyl)imidazole + ADP + phosphate + H(+) [RHEA:23032]
  Location: Cytoplasm
  Evidence for the pathway: by sequence model

Sub-pathway: 5-formamido-1-(5-phospho-D-ribosyl)imidazole-4-carboxamide from 5-amino-1-(5-phospho-D-ribosyl)imidazole-4-carboxamide (10-formyl THF route)
Step 1 of 1: Bifunctional purine biosynthesis protein PurH, gene purH (LSL_0670), UniProt Q1WU55, EC 2.1.2.3, 3.5.4.10
  (6R)-10-formyltetrahydrofolate + 5-amino-1-(5-phospho-beta-D-ribosyl)imidazole-4-carboxamide = 5-formamido-1-(5-phospho-D-ribosyl)imidazole-4-carboxamide + (6S)-5,6,7,8-tetrahydrofolate [RHEA:22192]
  IMP + H2O = 5-formamido-1-(5-phospho-D-ribosyl)imidazole-4-carboxamide [RHEA:18445]
  Evidence for the pathway: by sequence model

Sub-pathway: IMP from 5-formamido-1-(5-phospho-D-ribosyl)imidazole-4-carboxamide
Step 1 of 1: Bifunctional purine biosynthesis protein PurH, gene purH (LSL_0670), UniProt Q1WU55, EC 2.1.2.3, 3.5.4.10
  (6R)-10-formyltetrahydrofolate + 5-amino-1-(5-phospho-beta-D-ribosyl)imidazole-4-carboxamide = 5-formamido-1-(5-phospho-D-ribosyl)imidazole-4-carboxamide + (6S)-5,6,7,8-tetrahydrofolate [RHEA:22192]
  IMP + H2O = 5-formamido-1-(5-phospho-D-ribosyl)imidazole-4-carboxamide [RHEA:18445]
  Evidence for the pathway: by sequence model
